Ligand: CFAP276
Organism: Homo sapiens
Protein name: Cilia- and flagella-associated protein 276

Receptors in cell-cell communication lists:
PLSCR4 (Phospholipid scramblase 4): listed by OmniPath ligrecextra